CREBBP: innate immunity interactions
Curated in InnateDB. Organism: Homo sapiens.

- ATF2 physically interacts with CREBBP (physical interaction). gst pull down, PMID 9659924; pull down, PMID 9659924; pull down, PMID 9786917; two hybrid, PMID 9786917
- Acetylation reaction involving CREBBP and STAT1 (acetylation; CREBBP as enzyme, STAT1 as enzyme target). acetylation reaction, PMID 16481475
- COPS2 interacts with CREBBP (physical association). anti bait coimmunoprecipitation, PMID 23441852; affinity chromatography technology, PMID 23441852
- CREBBP interacts with ATF2 (physical association). anti bait coimmunoprecipitation, kidney cell line, PMID 17296604; affinity chromatography technology, PMID 16303757; affinity chromatography technology, PMID 9786917; affinity chromatography technology, PMID 17296604; affinity chromatography technology, PMID 11564156
- CREBBP interacts with CIITA (physical association; CIITA dna). chromatin immunoprecipitation assays, epithelial cell, cervical cancer cell line, PMID 16195385
- CREBBP interacts with CYBB (physical association; CYBB dna). electrophoretic mobility supershift assay, monocyte, histiocytic lymphoma cell, PMID 10570299
- CREBBP interacts with EGR1 (physical association; EGR1 dna, CREBBP dna). chromatin immunoprecipitation assay, epithelial cell, prostate cancer cell line, PMID 15225550
- CREBBP interacts with FOXM1 (physical association). anti bait coimmunoprecipitation, epithelial cell, osteosarcoma cell line, PMID 15024056; affinity chromatography technology, PMID 15024056
- CREBBP interacts with FUT7 (physical association; FUT7 dna). chromatin immunoprecipitation assay, T cell, T-lymphocyte cell line, PMID 17075044
- CREBBP interacts with IFI6 (physical association; IFI6 dna). chromatin immunoprecipitation assays, epithelial cell, mammary gland, PMID 17016442; chromatin immunoprecipitation assays, epithelial cell, mammary gland, PMID 15467738
- CREBBP interacts with IFNA1 (physical association; IFNA1 dna). chromatin immunoprecipitation assays, fibrosarcoma cell line, PMID 19349300
- CREBBP interacts with IFNA14 (physical association; IFNA14 dna). chromatin immunoprecipitation assays, fibrosarcoma cell line, PMID 19349300
- CREBBP interacts with IFNA2 (physical association; IFNA2 dna). chromatin immunoprecipitation assays, fibrosarcoma cell line, PMID 19349300
- CREBBP interacts with IFNA7 (physical association; IFNA7 dna). chromatin immunoprecipitation assays, fibrosarcoma cell line, PMID 19349300
- CREBBP interacts with IFNAR2 (physical association). anti bait coimmunoprecipitation, epithelial cell, cervical cancer cell line, PMID 17923090; affinity chromatography technology, PMID 17923090
- CREBBP interacts with IFNB1 (physical association; IFNB1 dna). chromatin immunoprecipitation assays, epithelial cell, cervical cancer cell line, PMID 11090630; affinity chromatography technology, epithelial cell, cervical cancer cell line, PMID 11090630; chromatin immunoprecipitation assays, embryonic kidney cell line, PMID 19218087; chromatin immunoprecipitation assays, fibrosarcoma cell line, PMID 19349300
- CREBBP interacts with IRF1 (physical association). chromatin immunoprecipitation assays, epithelial cell, mammary gland, PMID 17016442
- CREBBP interacts with IRF3 (physical association). anti bait coimmunoprecipitation, PMID 18309294; coimmunoprecipitation, epithelial cell, uterine adenocarcinoma cell, PMID 9660935; anti bait coimmunoprecipitation, kidney cell line, PMID 10082512; anti bait coimmunoprecipitation, kidney cell line, PMID 15502848; anti tag coimmunoprecipitation, epithelial cell, cervical cancer cell line, PMID 10521456; anti bait coimmunoprecipitation, epithelial cell, cervical cancer cell line, PMID 17761676; anti bait coimmunoprecipitation, macrophage, monocyte, PMID 15107417; anti bait coimmunoprecipitation, epithelial cell, uterine adenocarcinoma cell line, PMID 17126870; anti bait coimmunoprecipitation, dendritic cell, peripheral blood mononuclear cell, PMID 17138826; anti bait coimmunoprecipitation, kidney cell line, PMID 16155125; anti bait coimmunoprecipitation, B cell, B-lymphoblastoid cell line, PMID 14668346; anti bait coimmunoprecipitation, dendritic cell, monocyte-derived dendritic cell, PMID 17296604; anti bait coimmunoprecipitation, kidney cell line, PMID 17015689; anti bait coimmunoprecipitation, kidney cell line, PMID 11314014; anti bait coimmunoprecipitation, kidney cell line, PMID 16154084; anti bait coimmunoprecipitation, kidney cell line, PMID 15582653; anti bait coimmunoprecipitation, embryonic kidney cell line, PMID 19218087; affinity chromatography technology, PMID 10521456; affinity chromatography technology, PMID 9488451; affinity chromatography technology, PMID 21903422; affinity chromatography technology, PMID 17015689; affinity chromatography technology, PMID 10082512; affinity chromatography technology, PMID 17296604; affinity chromatography technology, PMID 9566918; affinity chromatography technology, PMID 16154084; affinity chromatography technology, PMID 9660935; affinity chromatography technology, PMID 17761676; affinity chromatography technology, PMID 11314014; affinity chromatography technology, PMID 17126870; affinity chromatography technology, PMID 14668346; affinity chromatography technology, PMID 17138826; affinity chromatography technology, PMID 15107417; anti bait coimmunoprecipitation, monocyte, peripheral blood, PMID 25002588; affinity chromatography technology, PMID 15582653; affinity chromatography technology, PMID 15502848; affinity chromatography technology, PMID 20581830
- CREBBP interacts with IRF3 (physical association). coimmunoprecipitation, epithelial cell, cervical cancer cell line, PMID 10024886; coimmunoprecipitation, PMID 15502848; x-ray crystallography, PMID 16154084; molecular sieving, PMID 23746807
- CREBBP interacts with IRF8 (physical association; IRF8 dna). anti bait coimmunoprecipitation, monocyte, histiocytic lymphoma cell, PMID 10570299
- CREBBP interacts with ISG15 (physical association; ISG15 dna). electrophoretic mobility supershift assay, epithelial cell of lung, lung adenocarcinoma cell line, PMID 11907205; electrophoretic mobility supershift assay, epithelial cell, uterine adenocarcinoma cell, PMID 10805757
- CREBBP interacts with Ifna4 (physical association; Ifna4 dna). chromatin immunoprecipitation assays, kidney cell line, PMID 16380379
- CREBBP interacts with JUN (physical association). anti bait coimmunoprecipitation, kidney cell line, PMID 17296604; affinity chromatography technology, PMID 9786917; affinity chromatography technology, PMID 17296604
- CREBBP interacts with MMP9 (physical association; MMP9 dna). chromatin immunoprecipitation assays, epithelial cell, cervical cancer cell line, PMID 18028425
- CREBBP interacts with NCF2 (physical association; NCF2 dna). electrophoretic mobility supershift assay, monocyte, histiocytic lymphoma cell, PMID 10570299
- CREBBP interacts with NR4A2 (physical association; NR4A2 dna). chromatin immunoprecipitation assays, embryonic kidney cell line, PMID 15753290
- CREBBP interacts with PSMD10 (physical association; PSMD10 dna). chromatin immunoprecipitation assay, hepatoma cell line, PMID 25294684
- CREBBP interacts with SMAD3 (physical association). anti bait coimmunoprecipitation, hepatocyte, hepatoma cell line, PMID 15467747; affinity chromatography technology, PMID 15990875; affinity chromatography technology, PMID 15849193; affinity chromatography technology, PMID 18003620; affinity chromatography technology, PMID 15467747
- CREBBP interacts with STAT1 (physical association). coimmunoprecipitation, melanoma cell line, PMID 16481475; gst pull down, epithelial cell, cervical cancer cell line, PMID 15695802; pull down, PMID 15695802; pull down, PMID 9037008; pull down, PMID 8986769; affinity chromatography technology, PMID 8986769; enzymatic study, PMID 16481475
- CREBBP physically interacts with CCND1 (physical interaction; CCND1 dna). chromatin immunoprecipitation assays, epithelial cell, breast adenocarcinoma cell line, PMID 15808510; cross-linking study, PMID 15808510
- CREBBP physically interacts with CHUK (physical interaction). gst pull down, kidney cell line, PMID 14597638; two hybrid, PMID 14597638
- CREBBP physically interacts with IRF7 (physical interaction). gst pull down, PMID 12604599; pull down, PMID 12604599
- CREBBP physically interacts with JUN (physical interaction). gst pull down, PMID 9659924; pull down, PMID 9659924; pull down, PMID 9786917; pull down, PMID 10327051
- CREBBP physically interacts with STAT1 (physical interaction). affinity chromatography technology, epithelial cell, breast adenocarcinoma cell line, PMID 11909852
- Complex of 3 interactors (physical association). anti bait coimmunoprecipitation, fibroblast of lung, embryonic fibroblast cell line, PMID 22954786
- Complex of 3 interactors (physical association; IFNB1 dna). chromatin immunoprecipitation assays, epithelial cell, cervical cancer cell line, PMID 11090630
- Complex of 3 interactors (physical association; ISG15 dna). electrophoretic mobility supershift assay, kidney cell line, PMID 10082512
- Complex of 3 interactors (physical association; MAFB as inhibitor). coimmunoprecipitation, epithelial cell, embryonic kidney cell line, PMID 20581830
- Complex of 5 interactors (physical association). electrophoretic mobility supershift assay, kidney cell line, PMID 15664995
- Complex of 5 interactors (physical association; IFNB1 dna). electrophoretic mobility supershift assay, kidney cell line, PMID 15664995
- Complex of 7 interactors (physical association). affinity chromatography technology, monocyte, peripheral blood mononuclear cell, PMID 21220691
- Complex of 8 interactors (physical association). anti tag coimmunoprecipitation, epithelial cell, embryonic kidney cell line, PMID 21903422
- DUSP1 interacts with CREBBP (physical association; DUSP1 dna). chromatin immunoprecipitation assay, epithelial cell of lung, lung adenocarcinoma cell line, PMID 21060794
- EP300 interacts with CREBBP (physical association; CREBBP dna). chromatin immunoprecipitation assays, T cell, T-lymphocyte cell line, PMID 15286281
- IKBKG physically interacts with CREBBP (physical interaction). anti tag coimmunoprecipitation, kidney cell line, PMID 14597638
- IKBKG physically interacts with CREBBP (physical interaction). gst pull down, PMID 14597638; two hybrid, PMID 14597638
- IL12B interacts with CREBBP (transcriptional regulation; IL12B dna). chromatin immunoprecipitation assay, macrophage, PMID 24012417
- IL6 interacts with CREBBP (transcriptional regulation; IL6 dna). chromatin immunoprecipitation assay, macrophage, PMID 24012417
- IRF1 physically interacts with CREBBP (physical interaction). gst pull down, PMID 9659924; pull down, PMID 9659924
- Ifna11 interacts with CREBBP (physical association; Ifna11 dna). chromatin immunoprecipitation assays, kidney cell line, PMID 16380379
- NCOA3 physically interacts with CREBBP (physical interaction). coimmunoprecipitation, epithelial cell, cervical cancer cell line, PMID 16227615; pull down, PMID 8616895; two hybrid, PMID 11076796; two hybrid, PMID 9192892; pull down, PMID 9192892; pull down, PMID 9346901; affinity chromatography technology, PMID 9346901; coimmunoprecipitation, PMID 15383283; affinity chromatography technology, PMID 9267036
- RELA interacts with CREBBP (physical association). anti bait coimmunoprecipitation, dendritic cell, peripheral blood mononuclear cell, PMID 17138826; anti bait coimmunoprecipitation, dendritic cell, monocyte-derived dendritic cell, PMID 17296604; anti bait coimmunoprecipitation, endothelial cell, umbilical vein endothelial cell line, PMID 9096323; affinity chromatography technology, PMID 18241676; affinity chromatography technology, PMID 15140884; affinity chromatography technology, PMID 10542243; affinity chromatography technology, PMID 17362989; affinity chromatography technology, PMID 11931769; affinity chromatography technology, PMID 9096323; affinity chromatography technology, PMID 17296604; affinity chromatography technology, PMID 14597638; affinity chromatography technology, PMID 15806143; affinity chromatography technology, PMID 17138826
- RELA physically interacts with CREBBP (physical interaction). gst pull down, PMID 14597638; anti tag coimmunoprecipitation, kidney cell line, PMID 14597638; gst pull down, PMID 9659924; pull down, PMID 10235267; pull down, PMID 9659924; two hybrid, PMID 9096323; two hybrid, PMID 9548485; pull down, PMID 11931769; pull down, PMID 9096323; pull down, PMID 9548485; two hybrid, PMID 14597638; two hybrid, PMID 9806899; coimmunoprecipitation, PMID 16007092
- TNF interacts with CREBBP (transcriptional regulation; TNF dna). chromatin immunoprecipitation assay, macrophage, PMID 24012417